Organism: Saccharomyces cerevisiae S288C
Source: CYC2008 curated catalogue

Subunits:
1. RAM1
2. RAM2

Method: Affinity Capture-Western
References: PMID 8406041

Complex: protein farnesyltransferase complex